Organism: Mus musculus
Source: iPTMnet
Note: the organism is that of the substrates

Substrates (phosphorylation sites) (1):
- Tnni3 (troponin I, cardiac 3): S23 (RLIMS-P); S24 (RLIMS-P); T144 (RLIMS-P); PMID 15774859

Enzyme: Rock2
